SynGO synapse annotation of Vamp2
Organism: Mus musculus
Type: Gene Ontology causal activity model
Rationale: Figure 7: Glycine-induced increase in GluA1 surface expression was absent in cultured neurons prepared from synaptobrevin-2 (VAMP2) knockout mice. Glycine treatment increased the mEPSC amplitude in control cultured neurons but not in cultured neurons lacking synaptobrevin-2, while having no effect on basal mEPSC amplitude. As expected from the presynaptic functions of synpatobrevin-2, the mEPSC frequency was dramatically reduced in the synaptobrevin-2 knockout cultures and was not increased by glycine treatment. Over-expression of wild-type synaptobrevin-2 rescued both the reduction in basal surface GluA1 levels in cultured synaptobrevin-2 knockout neurons as well as the loss of glycine-induced "LTP". Notably, synaptobrevin-2 knockout neurons exhibited an impairment in constitutive TfR recycling, which was rescued by expression of wild-type synaptobrevin-2. Authors conclude: "These findings suggest that synpatobrevin-2 is involved in both the constitutive delivery of AMPARs to the plasma membrane as well as the enhanced regulated delivery of AMPARs during LTP, but is absolutely required only for the latter.". Experimental description: M&M: "Dissociated hippocampal cultures were prepared from newborn C57BL/6 mice infected with lentiviruses at DIV 8-9 and processed for experiments 10-11 days later as previously described (Ahmad et al., 2012)." Figure 7: "Sample images and summary graph of glycine-induced changes in surface GluA1 in control and cultured neurons prepared from Syb-2 KO mice."

Annotated activities:
1. activity of Vamp2 [PMID 23395379]
   part of: exocytic insertion of neurotransmitter receptor to postsynaptic membrane (occurs in glutamatergic synapse (part of hippocampal formation)) [PMID 23395379]

Gene products: Vamp2